OptFlux repository model AraGEM: Serine transport
Organism: Arabidopsis thaliana
1 reaction.

1. Ex10
   L-Serine_c [cytosol] <-> L-Serine_ext [external] Closed in the default model.